# Bardoxolone methyl (JAN/USAN)
KEGG drug D09585

[Properties]
- Formula: C32H43NO4
- Exact mass: 505.3192
- Mol weight: 505.69

[Efficacy]
- Anti-inflammatory

[Cross-references]
- CAS: 218600-53-4
- PubChem: 124490325
- ChEBI: 177406
- LigandBox: D09585
